Ligands:
Approved drug: adalimumab (antibody, binding, selective; pKd 8.0; human)
Approved drug: certolizumab pegol (antibody, binding, selective; human; PMID 17636564)
Approved drug: golimumab (antibody, binding, selective; pIC50 10.7; human; PMID 20519961)
Approved drug: infliximab (antibody, binding, selective; pKd 8.7; human)
Approved drug: etanercept (fusion protein, inhibition, selective; human; PMID 9865320, 10090426)
ozoralizumab (antibody, binding, selective; pEC50 9.0; human)
remtolumab (antibody, binding, selective; human)
UCB-9260 (inhibitor, binding; pKd 7.9; human; PMID 34214508)
UCB-9260 (inhibitor, binding; pIC50 6.7; human; PMID 34214508)
balinatunfib (inhibitor, binding; pKd 7.8; human; PMID 36467083)
compound 1 [PMID: 28611375] (inhibitor, binding; pKd 5.3; human; PMID 28611375)
compound 1 [PMID: 28611375] (inhibitor, binding; pKd 8.6; human; PMID 28611375)
ganoderic acid D (inhibitor, binding; pKd 4.7; human; PMID 24974349)
ganoderic acid F (inhibitor, binding; pKd 5.6; human; PMID 24974349)

Target: tumour necrosis factor shed form